Defective BTD causes biotidinase deficiency

Organism: Homo sapiens
Source: Reactome R-HSA-3371598

Parent pathway: Defects in biotin (Btn) metabolism

BTD deficiency is an autosomal recessive disorder in which the body is unable to recycle and reuse biotin (Btn). This results in a secondary Btn deficiency that leads to juvenile-onset multiple carboxylase deficiency (MIM:253260) (Wolf 2012, Wolf et al. 1983). Patients present with neurological and cutaneous symptoms, including seizures, hypotonia, skin rash, and alopecia, usually between the second and fifth months of life (Wolf 2010). Children with profound BTD deficiency are treated with pharmacological doses of biotin (5-20 mg daily). Neonatal screening for BTD deficiency is performed in most states of the United States and many other countries.
Evidence (PubMed): 22241090, 6883721, 20129807

Steps (the source gives no order):

(1) Defective mitochondrial BTD does not hydrolyse BCTN
Human biotinidase (BTD, EC 3.5.1.12) (Cole et al. 1994) catalyzes the hydrolysis of biocytin (BCTN, aka biotinyl-lysine), a product of biotin dependent carboxylase degradation, to biotin (Btn) and lysine. The process results in the regeneration of free Btn, an essential coenzyme for 5 carboxylases necessary for normal metabolism in humans. BTD is both secreted from various cells and localised in the mitochondria (Wolf & Jensen 2005). BTD deficiency, an autosomal recessive disorder, results in a secondary Btn deficiency that leads to juvenile onset multiple carboxylase deficiency (MIM:253260) (Wolf et al. 1983). More than 165 mutations in BTD have been reported (Procter et al. 2013, Pomponio et al. 1995, Pomponio et al. 1996, Wolf et al. 1997, Pomponio et al. 2000).
Failed reaction: it does not take place, and no products form. Normal inputs: BCTN
Location: extracellular region
Defective catalyst: BTD mutants [mitochondrial matrix], lacking its normal biotinidase activity (EC 3.5.1.12)
Where:
  BCTN = biocytin zwitterion
  BTD mutants = any of BTD A171T, BTD C33Ffs*36, BTD G34S, BTD Q456H, BTD R538C, BTD R79C
  BTD C33Ffs*36: with Replacement of residues 33 to 67 by FLTWLPWEPTPGRRAWLTITRLNIMWLPCMSIHPS
Evidence (PubMed): 7550325, 6883721, 7758201, 9375914, 16150625, 7509806, 23550138, 10801053

(2) Defective extracellular BTD does not hydrolyse BCTN
Human biotinidase (BTD, EC 3.5.1.12) (Cole et al. 1994) catalyzes the hydrolysis of biocytin (BCTN, aka biotinyl-lysine), a product of biotin dependent carboxylase degradation, to biotin (Btn) and lysine. The process results in the regeneration of free Btn, an essential coenzyme for 5 carboxylases necessary for normal metabolism in humans. BTD is both secreted from various cells and localised in the mitochondria (Wolf & Jensen 2005). BTD deficiency, an autosomal recessive disorder, results in a secondary Btn deficiency that leads to juvenile onset multiple carboxylase deficiency (MIM:253260) (Wolf et al. 1983). More than 165 mutations in BTD have been reported (Procter et al. 2013, Pomponio et al. 1995, Pomponio et al. 1996, Wolf et al. 1997, Pomponio et al. 2000).
Failed reaction: it does not take place, and no products form. Normal inputs: BCTN
Location: extracellular region
Defective catalyst: BTD mutants, lacking its normal biotinidase activity (EC 3.5.1.12)
Evidence (PubMed): 7550325, 6883721, 7758201, 9375914, 16150625, 7509806, 23550138, 10801053

Genes (1): BTD